EIF2AK1 (eukaryotic translation initiation factor 2-alpha kinase 1)
Signalling relations curated in SPIKE. Organism: Homo sapiens.

Downstream: EIF2AK1 inhibits (-) EIF2S1 by phosphorylation [Klann 2004, PMID 15550948]
Interacts with: CDC37 (Y2H) [PMID 17145710]